Organism: Homo sapiens

Ligands in cell-cell communication lists:
1. Carbon monoxide: listed by MEBOCOST, MetaLinksDB; metabolite enzyme; metabolite activation
2. Nitric oxide: listed by MEBOCOST, MetaLinksDB; metabolite enzyme; metabolite binding; score 923; metabolite activation
3. Adenosine triphosphate: listed by MetaLinksDB; metabolite binding; score 450
4. CO (made or released through HMOX1+HMOX2): listed by NeuronChatDB; Gas
5. Calcium: listed by MetaLinksDB; metabolite binding; score 450
6. Chloride ion: listed by MetaLinksDB; metabolite binding; score 450
7. Cyclic GMP: listed by MetaLinksDB; metabolite activation; score 948
8. Glycerol: listed by MetaLinksDB; metabolite binding; score 552; score 517
9. Guanosine triphosphate: listed by MetaLinksDB; metabolite activation; score 934
10. NO (made or released through NOS1+NOS2+NOS3): listed by NeuronChatDB; Gas
11. Oleic acid: listed by MetaLinksDB; metabolite binding; score 555
12. Sulfate: listed by MetaLinksDB; metabolite binding; score 563

Receptor: GUCY1A2
Protein name: Guanylate cyclase soluble subunit alpha-2